XAV939 (part 1 of 3)
Homo sapiens, Comparative Toxicogenomics Database, MeSH C544261

XAV939 results in decreased expression of protein:
- CDH2, VIM (PMID 32112862)
- CTNNB1 (PMID 25061499)

XAV939 results in decreased activity of protein:
- PARP2, TNKS (PMID 28001384)
- WNT7A (PMID 25174399)

XAV939 results in increased expression of protein:
- CDH1 (PMID 32112862)

XAV939 results in decreased phosphorylation of protein:
- GSK3B (PMID 32112862)

XAV939 binds to protein:
- TNKS (PMID 22297980)

Interactions in context:
- [[ascorbate-2-phosphate co-treated with Chir 99021 co-treated with XAV939 co-treated with BMP4 protein] co-treated with [INHBA protein binds to INHBA protein]] results in increased expression of A2M mRNA (PMID 34480604)
- [[Ascorbic Acid co-treated with Chir 99021 co-treated with XAV939 co-treated with BMP4 protein co-treated with FGF1 protein co-treated with WNT3A protein co-treated with HGF protein] co-treated with [INHBA protein binds to INHBA protein]] results in increased expression of A2M mRNA (PMID 34480604)
- [[ascorbate-2-phosphate co-treated with Chir 99021 co-treated with XAV939 co-treated with BMP4 protein] co-treated with [INHBA protein binds to INHBA protein]] results in decreased expression of ABCC1 mRNA (PMID 34480604)
- [[Ascorbic Acid co-treated with Chir 99021 co-treated with XAV939 co-treated with BMP4 protein co-treated with FGF1 protein co-treated with WNT3A protein co-treated with HGF protein] co-treated with [INHBA protein binds to INHBA protein]] results in decreased expression of ABCC1 mRNA (PMID 34480604)
- [[ascorbate-2-phosphate co-treated with Chir 99021 co-treated with XAV939 co-treated with BMP4 protein] co-treated with [INHBA protein binds to INHBA protein]] results in increased expression of ACSL5 mRNA (PMID 34480604)
- [[Ascorbic Acid co-treated with Chir 99021 co-treated with XAV939 co-treated with BMP4 protein co-treated with FGF1 protein co-treated with WNT3A protein co-treated with HGF protein] co-treated with [INHBA protein binds to INHBA protein]] results in increased expression of ACSL5 mRNA (PMID 34480604)
- [[ascorbate-2-phosphate co-treated with Chir 99021 co-treated with XAV939 co-treated with BMP4 protein] co-treated with [INHBA protein binds to INHBA protein]] results in increased expression of ACTN2 mRNA (PMID 34480604)
- [[Ascorbic Acid co-treated with Chir 99021 co-treated with XAV939 co-treated with BMP4 protein co-treated with FGF1 protein co-treated with WNT3A protein co-treated with HGF protein] co-treated with [INHBA protein binds to INHBA protein]] results in decreased expression of ACTN2 mRNA (PMID 34480604)
- [[ascorbate-2-phosphate co-treated with Chir 99021 co-treated with XAV939 co-treated with BMP4 protein] co-treated with [INHBA protein binds to INHBA protein]] results in increased expression of AFP mRNA (PMID 34480604)
- [[Ascorbic Acid co-treated with Chir 99021 co-treated with XAV939 co-treated with BMP4 protein co-treated with FGF1 protein co-treated with WNT3A protein co-treated with HGF protein] co-treated with [INHBA protein binds to INHBA protein]] results in increased expression of AFP mRNA (PMID 34480604)
- [[ascorbate-2-phosphate co-treated with Chir 99021 co-treated with XAV939 co-treated with BMP4 protein] co-treated with [INHBA protein binds to INHBA protein]] results in increased expression of ALB mRNA (PMID 34480604)
- [[Ascorbic Acid co-treated with Chir 99021 co-treated with XAV939 co-treated with BMP4 protein co-treated with FGF1 protein co-treated with WNT3A protein co-treated with HGF protein] co-treated with [INHBA protein binds to INHBA protein]] results in increased expression of ALB mRNA (PMID 34480604)
- XAV939 inhibits the reaction [[trametinib co-treated with 6-bromoindirubin-3'-oxime] results in increased expression of ALDH1 protein] (PMID 37116855)
- [[ascorbate-2-phosphate co-treated with Chir 99021 co-treated with XAV939 co-treated with BMP4 protein] co-treated with [INHBA protein binds to INHBA protein]] results in increased expression of ALDOA mRNA (PMID 34480604)
- [[Ascorbic Acid co-treated with Chir 99021 co-treated with XAV939 co-treated with BMP4 protein co-treated with FGF1 protein co-treated with WNT3A protein co-treated with HGF protein] co-treated with [INHBA protein binds to INHBA protein]] results in decreased expression of ALDOA mRNA (PMID 34480604)
- [[ascorbate-2-phosphate co-treated with Chir 99021 co-treated with XAV939 co-treated with BMP4 protein] co-treated with [INHBA protein binds to INHBA protein]] results in increased expression of AMHR2 mRNA (PMID 34480604)
- [[Ascorbic Acid co-treated with Chir 99021 co-treated with XAV939 co-treated with BMP4 protein co-treated with FGF1 protein co-treated with WNT3A protein co-treated with HGF protein] co-treated with [INHBA protein binds to INHBA protein]] results in increased expression of AMHR2 mRNA (PMID 34480604)
- [[ascorbate-2-phosphate co-treated with Chir 99021 co-treated with XAV939 co-treated with BMP4 protein] co-treated with [INHBA protein binds to INHBA protein]] results in increased expression of ANXA1 mRNA (PMID 34480604)
- [[Ascorbic Acid co-treated with Chir 99021 co-treated with XAV939 co-treated with BMP4 protein co-treated with FGF1 protein co-treated with WNT3A protein co-treated with HGF protein] co-treated with [INHBA protein binds to INHBA protein]] results in increased expression of ANXA1 mRNA (PMID 34480604)
- [[ascorbate-2-phosphate co-treated with Chir 99021 co-treated with XAV939 co-treated with BMP4 protein] co-treated with [INHBA protein binds to INHBA protein]] results in increased expression of APOA1 mRNA (PMID 34480604)
- [[Ascorbic Acid co-treated with Chir 99021 co-treated with XAV939 co-treated with BMP4 protein co-treated with FGF1 protein co-treated with WNT3A protein co-treated with HGF protein] co-treated with [INHBA protein binds to INHBA protein]] results in increased expression of APOA1 mRNA (PMID 34480604)
- [[ascorbate-2-phosphate co-treated with Chir 99021 co-treated with XAV939 co-treated with BMP4 protein] co-treated with [INHBA protein binds to INHBA protein]] results in decreased expression of ASCL1 mRNA (PMID 34480604)
- [[Ascorbic Acid co-treated with Chir 99021 co-treated with XAV939 co-treated with BMP4 protein co-treated with FGF1 protein co-treated with WNT3A protein co-treated with HGF protein] co-treated with [INHBA protein binds to INHBA protein]] results in decreased expression of ASCL1 mRNA (PMID 34480604)
- XAV939 inhibits the reaction [bavachin results in increased expression of ATF4 protein] (PMID 37748667)
- XAV939 inhibits the reaction [bavachin results in increased expression of ATF5 protein] (PMID 37748667)
- XAV939 inhibits the reaction [Lithium Chloride results in increased expression of AXIN2 mRNA] (PMID 24534281)
- XAV939 inhibits the reaction [hydroquinone results in decreased expression of BAX mRNA] (PMID 39179171)
- XAV939 inhibits the reaction [hydroquinone results in decreased expression of BAX protein] (PMID 39179171)
- XAV939 inhibits the reaction [hydroquinone results in increased expression of BCL2L1 mRNA] (PMID 39179171)
- XAV939 inhibits the reaction [hydroquinone results in increased expression of BCL2L1 protein] (PMID 39179171)
- [[ascorbate-2-phosphate co-treated with Chir 99021 co-treated with XAV939 co-treated with BMP4 protein] co-treated with [INHBA protein binds to INHBA protein]] results in decreased expression of CDC20 mRNA (PMID 34480604)
- [[ascorbate-2-phosphate co-treated with Chir 99021 co-treated with XAV939 co-treated with BMP4 protein] co-treated with [INHBA protein binds to INHBA protein]] results in decreased expression of CYP24A1 mRNA (PMID 34480604)
- [[ascorbate-2-phosphate co-treated with Chir 99021 co-treated with XAV939 co-treated with BMP4 protein] co-treated with [INHBA protein binds to INHBA protein]] results in decreased expression of DCX mRNA (PMID 34480604)
- [[ascorbate-2-phosphate co-treated with Chir 99021 co-treated with XAV939 co-treated with BMP4 protein] co-treated with [INHBA protein binds to INHBA protein]] results in decreased expression of ECSCR mRNA (PMID 34480604)
- [[ascorbate-2-phosphate co-treated with Chir 99021 co-treated with XAV939 co-treated with BMP4 protein] co-treated with [INHBA protein binds to INHBA protein]] results in decreased expression of EGLN3 mRNA (PMID 34480604)
- [[ascorbate-2-phosphate co-treated with Chir 99021 co-treated with XAV939 co-treated with BMP4 protein] co-treated with [INHBA protein binds to INHBA protein]] results in decreased expression of ELAVL3 mRNA (PMID 34480604)
- [[ascorbate-2-phosphate co-treated with Chir 99021 co-treated with XAV939 co-treated with BMP4 protein] co-treated with [INHBA protein binds to INHBA protein]] results in decreased expression of EMX2 mRNA (PMID 34480604)
- [[ascorbate-2-phosphate co-treated with Chir 99021 co-treated with XAV939 co-treated with BMP4 protein] co-treated with [INHBA protein binds to INHBA protein]] results in decreased expression of ESRG mRNA (PMID 34480604)
- [[ascorbate-2-phosphate co-treated with Chir 99021 co-treated with XAV939 co-treated with BMP4 protein] co-treated with [INHBA protein binds to INHBA protein]] results in decreased expression of FLT1 mRNA (PMID 34480604)
- [[ascorbate-2-phosphate co-treated with Chir 99021 co-treated with XAV939 co-treated with BMP4 protein] co-treated with [INHBA protein binds to INHBA protein]] results in decreased expression of FOXD3 mRNA (PMID 34480604)
- [[ascorbate-2-phosphate co-treated with Chir 99021 co-treated with XAV939 co-treated with BMP4 protein] co-treated with [INHBA protein binds to INHBA protein]] results in decreased expression of FOXG1 mRNA (PMID 34480604)
- [[ascorbate-2-phosphate co-treated with Chir 99021 co-treated with XAV939 co-treated with BMP4 protein] co-treated with [INHBA protein binds to INHBA protein]] results in decreased expression of GPX2 mRNA (PMID 34480604)
- [[ascorbate-2-phosphate co-treated with Chir 99021 co-treated with XAV939 co-treated with BMP4 protein] co-treated with [INHBA protein binds to INHBA protein]] results in decreased expression of H2BC14 mRNA (PMID 34480604)
- [[ascorbate-2-phosphate co-treated with Chir 99021 co-treated with XAV939 co-treated with BMP4 protein] co-treated with [INHBA protein binds to INHBA protein]] results in decreased expression of HES5 mRNA (PMID 34480604)
- [[ascorbate-2-phosphate co-treated with Chir 99021 co-treated with XAV939 co-treated with BMP4 protein] co-treated with [INHBA protein binds to INHBA protein]] results in decreased expression of HMOX1 mRNA (PMID 34480604)
- [[ascorbate-2-phosphate co-treated with Chir 99021 co-treated with XAV939 co-treated with BMP4 protein] co-treated with [INHBA protein binds to INHBA protein]] results in decreased expression of LCK mRNA (PMID 34480604)
- [[ascorbate-2-phosphate co-treated with Chir 99021 co-treated with XAV939 co-treated with BMP4 protein] co-treated with [INHBA protein binds to INHBA protein]] results in decreased expression of OTX2 mRNA (PMID 34480604)
- [[ascorbate-2-phosphate co-treated with Chir 99021 co-treated with XAV939 co-treated with BMP4 protein] co-treated with [INHBA protein binds to INHBA protein]] results in decreased expression of POU5F1 mRNA (PMID 34480604)
- [[ascorbate-2-phosphate co-treated with Chir 99021 co-treated with XAV939 co-treated with BMP4 protein] co-treated with [INHBA protein binds to INHBA protein]] results in decreased expression of SFRP2 mRNA (PMID 34480604)
- [[ascorbate-2-phosphate co-treated with Chir 99021 co-treated with XAV939 co-treated with BMP4 protein] co-treated with [INHBA protein binds to INHBA protein]] results in decreased expression of SOX1 mRNA (PMID 34480604)
- [[ascorbate-2-phosphate co-treated with Chir 99021 co-treated with XAV939 co-treated with BMP4 protein] co-treated with [INHBA protein binds to INHBA protein]] results in decreased expression of SOX2 mRNA (PMID 34480604)
- [[ascorbate-2-phosphate co-treated with Chir 99021 co-treated with XAV939 co-treated with BMP4 protein] co-treated with [INHBA protein binds to INHBA protein]] results in decreased expression of SPTSSB mRNA (PMID 34480604)
- [[ascorbate-2-phosphate co-treated with Chir 99021 co-treated with XAV939 co-treated with BMP4 protein] co-treated with [INHBA protein binds to INHBA protein]] results in decreased expression of SRXN1 mRNA (PMID 34480604)
- [[ascorbate-2-phosphate co-treated with Chir 99021 co-treated with XAV939 co-treated with BMP4 protein] co-treated with [INHBA protein binds to INHBA protein]] results in decreased expression of STMN2 mRNA (PMID 34480604)
- [[ascorbate-2-phosphate co-treated with Chir 99021 co-treated with XAV939 co-treated with BMP4 protein] co-treated with [INHBA protein binds to INHBA protein]] results in increased expression of BMP5 mRNA (PMID 34480604)
- [[ascorbate-2-phosphate co-treated with Chir 99021 co-treated with XAV939 co-treated with BMP4 protein] co-treated with [INHBA protein binds to INHBA protein]] results in increased expression of CDH10 mRNA (PMID 34480604)
- [[ascorbate-2-phosphate co-treated with Chir 99021 co-treated with XAV939 co-treated with BMP4 protein] co-treated with [INHBA protein binds to INHBA protein]] results in increased expression of CEACAM6 mRNA (PMID 34480604)
- [[ascorbate-2-phosphate co-treated with Chir 99021 co-treated with XAV939 co-treated with BMP4 protein] co-treated with [INHBA protein binds to INHBA protein]] results in increased expression of CIDEC mRNA (PMID 34480604)
- [[ascorbate-2-phosphate co-treated with Chir 99021 co-treated with XAV939 co-treated with BMP4 protein] co-treated with [INHBA protein binds to INHBA protein]] results in increased expression of COL3A1 mRNA (PMID 34480604)
- [[ascorbate-2-phosphate co-treated with Chir 99021 co-treated with XAV939 co-treated with BMP4 protein] co-treated with [INHBA protein binds to INHBA protein]] results in increased expression of CRYAB mRNA (PMID 34480604)
- [[ascorbate-2-phosphate co-treated with Chir 99021 co-treated with XAV939 co-treated with BMP4 protein] co-treated with [INHBA protein binds to INHBA protein]] results in increased expression of CYP26B1 mRNA (PMID 34480604)
- [[ascorbate-2-phosphate co-treated with Chir 99021 co-treated with XAV939 co-treated with BMP4 protein] co-treated with [INHBA protein binds to INHBA protein]] results in increased expression of CYP3A5 mRNA (PMID 34480604)
- [[ascorbate-2-phosphate co-treated with Chir 99021 co-treated with XAV939 co-treated with BMP4 protein] co-treated with [INHBA protein binds to INHBA protein]] results in increased expression of DCC mRNA (PMID 34480604)
- [[ascorbate-2-phosphate co-treated with Chir 99021 co-treated with XAV939 co-treated with BMP4 protein] co-treated with [INHBA protein binds to INHBA protein]] results in increased expression of DCN mRNA (PMID 34480604)
- [[ascorbate-2-phosphate co-treated with Chir 99021 co-treated with XAV939 co-treated with BMP4 protein] co-treated with [INHBA protein binds to INHBA protein]] results in increased expression of DHRS9 mRNA (PMID 34480604)
- [[ascorbate-2-phosphate co-treated with Chir 99021 co-treated with XAV939 co-treated with BMP4 protein] co-treated with [INHBA protein binds to INHBA protein]] results in increased expression of DNAJB1 mRNA (PMID 34480604)
- [[ascorbate-2-phosphate co-treated with Chir 99021 co-treated with XAV939 co-treated with BMP4 protein] co-treated with [INHBA protein binds to INHBA protein]] results in increased expression of EBF3 mRNA (PMID 34480604)
- [[ascorbate-2-phosphate co-treated with Chir 99021 co-treated with XAV939 co-treated with BMP4 protein] co-treated with [INHBA protein binds to INHBA protein]] results in increased expression of ELAVL4 mRNA (PMID 34480604)
- [[ascorbate-2-phosphate co-treated with Chir 99021 co-treated with XAV939 co-treated with BMP4 protein] co-treated with [INHBA protein binds to INHBA protein]] results in increased expression of FABP1 mRNA (PMID 34480604)
- [[ascorbate-2-phosphate co-treated with Chir 99021 co-treated with XAV939 co-treated with BMP4 protein] co-treated with [INHBA protein binds to INHBA protein]] results in increased expression of FAH mRNA (PMID 34480604)
- [[ascorbate-2-phosphate co-treated with Chir 99021 co-treated with XAV939 co-treated with BMP4 protein] co-treated with [INHBA protein binds to INHBA protein]] results in increased expression of FBXO32 mRNA (PMID 34480604)
- [[ascorbate-2-phosphate co-treated with Chir 99021 co-treated with XAV939 co-treated with BMP4 protein] co-treated with [INHBA protein binds to INHBA protein]] results in increased expression of FGB mRNA (PMID 34480604)
- [[ascorbate-2-phosphate co-treated with Chir 99021 co-treated with XAV939 co-treated with BMP4 protein] co-treated with [INHBA protein binds to INHBA protein]] results in increased expression of FGF7 mRNA (PMID 34480604)
- [[ascorbate-2-phosphate co-treated with Chir 99021 co-treated with XAV939 co-treated with BMP4 protein] co-treated with [INHBA protein binds to INHBA protein]] results in increased expression of FGG mRNA (PMID 34480604)
- [[ascorbate-2-phosphate co-treated with Chir 99021 co-treated with XAV939 co-treated with BMP4 protein] co-treated with [INHBA protein binds to INHBA protein]] results in increased expression of FLRT3 mRNA (PMID 34480604)
- [[ascorbate-2-phosphate co-treated with Chir 99021 co-treated with XAV939 co-treated with BMP4 protein] co-treated with [INHBA protein binds to INHBA protein]] results in increased expression of GADD45A mRNA (PMID 34480604)
- [[ascorbate-2-phosphate co-treated with Chir 99021 co-treated with XAV939 co-treated with BMP4 protein] co-treated with [INHBA protein binds to INHBA protein]] results in increased expression of GATA6 mRNA (PMID 34480604)
- [[ascorbate-2-phosphate co-treated with Chir 99021 co-treated with XAV939 co-treated with BMP4 protein] co-treated with [INHBA protein binds to INHBA protein]] results in increased expression of GCLC mRNA (PMID 34480604)
- [[ascorbate-2-phosphate co-treated with Chir 99021 co-treated with XAV939 co-treated with BMP4 protein] co-treated with [INHBA protein binds to INHBA protein]] results in increased expression of GCLM mRNA (PMID 34480604)
- [[ascorbate-2-phosphate co-treated with Chir 99021 co-treated with XAV939 co-treated with BMP4 protein] co-treated with [INHBA protein binds to INHBA protein]] results in increased expression of GPR183 mRNA (PMID 34480604)
- [[ascorbate-2-phosphate co-treated with Chir 99021 co-treated with XAV939 co-treated with BMP4 protein] co-treated with [INHBA protein binds to INHBA protein]] results in increased expression of GRIA2 mRNA (PMID 34480604)
- [[ascorbate-2-phosphate co-treated with Chir 99021 co-treated with XAV939 co-treated with BMP4 protein] co-treated with [INHBA protein binds to INHBA protein]] results in increased expression of GRIA3 mRNA (PMID 34480604)
- [[ascorbate-2-phosphate co-treated with Chir 99021 co-treated with XAV939 co-treated with BMP4 protein] co-treated with [INHBA protein binds to INHBA protein]] results in increased expression of GSTA1 mRNA (PMID 34480604)
- [[ascorbate-2-phosphate co-treated with Chir 99021 co-treated with XAV939 co-treated with BMP4 protein] co-treated with [INHBA protein binds to INHBA protein]] results in increased expression of GSTA2 mRNA (PMID 34480604)
- [[ascorbate-2-phosphate co-treated with Chir 99021 co-treated with XAV939 co-treated with BMP4 protein] co-treated with [INHBA protein binds to INHBA protein]] results in increased expression of GSTO1 mRNA (PMID 34480604)
- [[ascorbate-2-phosphate co-treated with Chir 99021 co-treated with XAV939 co-treated with BMP4 protein] co-treated with [INHBA protein binds to INHBA protein]] results in increased expression of GUCY1A1 mRNA (PMID 34480604)
- [[ascorbate-2-phosphate co-treated with Chir 99021 co-treated with XAV939 co-treated with BMP4 protein] co-treated with [INHBA protein binds to INHBA protein]] results in increased expression of HAND2 mRNA (PMID 34480604)
- [[ascorbate-2-phosphate co-treated with Chir 99021 co-treated with XAV939 co-treated with BMP4 protein] co-treated with [INHBA protein binds to INHBA protein]] results in increased expression of HAVCR1 mRNA (PMID 34480604)
- [[ascorbate-2-phosphate co-treated with Chir 99021 co-treated with XAV939 co-treated with BMP4 protein] co-treated with [INHBA protein binds to INHBA protein]] results in increased expression of HMGCS2 mRNA (PMID 34480604)
- [[ascorbate-2-phosphate co-treated with Chir 99021 co-treated with XAV939 co-treated with BMP4 protein] co-treated with [INHBA protein binds to INHBA protein]] results in increased expression of HOXA1 mRNA (PMID 34480604)
- [[ascorbate-2-phosphate co-treated with Chir 99021 co-treated with XAV939 co-treated with BMP4 protein] co-treated with [INHBA protein binds to INHBA protein]] results in increased expression of HOXB3 mRNA (PMID 34480604)
- [[ascorbate-2-phosphate co-treated with Chir 99021 co-treated with XAV939 co-treated with BMP4 protein] co-treated with [INHBA protein binds to INHBA protein]] results in increased expression of HOXD4 mRNA (PMID 34480604)
- [[ascorbate-2-phosphate co-treated with Chir 99021 co-treated with XAV939 co-treated with BMP4 protein] co-treated with [INHBA protein binds to INHBA protein]] results in increased expression of HOXD8 mRNA (PMID 34480604)
- [[ascorbate-2-phosphate co-treated with Chir 99021 co-treated with XAV939 co-treated with BMP4 protein] co-treated with [INHBA protein binds to INHBA protein]] results in increased expression of HSD3B1 mRNA (PMID 34480604)
- [[ascorbate-2-phosphate co-treated with Chir 99021 co-treated with XAV939 co-treated with BMP4 protein] co-treated with [INHBA protein binds to INHBA protein]] results in increased expression of IFI44 mRNA (PMID 34480604)
- [[ascorbate-2-phosphate co-treated with Chir 99021 co-treated with XAV939 co-treated with BMP4 protein] co-treated with [INHBA protein binds to INHBA protein]] results in increased expression of IGFBP7 mRNA (PMID 34480604)
- [[ascorbate-2-phosphate co-treated with Chir 99021 co-treated with XAV939 co-treated with BMP4 protein] co-treated with [INHBA protein binds to INHBA protein]] results in increased expression of IGHV3 mRNA (PMID 34480604)
- [[ascorbate-2-phosphate co-treated with Chir 99021 co-treated with XAV939 co-treated with BMP4 protein] co-treated with [INHBA protein binds to INHBA protein]] results in increased expression of IL1R1 mRNA (PMID 34480604)
- [[ascorbate-2-phosphate co-treated with Chir 99021 co-treated with XAV939 co-treated with BMP4 protein] co-treated with [INHBA protein binds to INHBA protein]] results in increased expression of ISL1 mRNA (PMID 34480604)
- [[ascorbate-2-phosphate co-treated with Chir 99021 co-treated with XAV939 co-treated with BMP4 protein] co-treated with [INHBA protein binds to INHBA protein]] results in increased expression of KEAP1 mRNA (PMID 34480604)
- [[ascorbate-2-phosphate co-treated with Chir 99021 co-treated with XAV939 co-treated with BMP4 protein] co-treated with [INHBA protein binds to INHBA protein]] results in increased expression of KRT6A mRNA (PMID 34480604)
- [[ascorbate-2-phosphate co-treated with Chir 99021 co-treated with XAV939 co-treated with BMP4 protein] co-treated with [INHBA protein binds to INHBA protein]] results in increased expression of LEF1 mRNA (PMID 34480604)
